Macrophage activation syndrome: advances towards understanding pathogenesis
Macrophage activation syndrome: advances towards understanding pathogenesis. Alexei A. Grom, et al. Curr Opin Rheumatol. ;22(5):561-566. PMC4443835, F1

In active systemic juvenile idiopathic arthritis (SJIA), expression of the markers of the alternative pathway of macrophage differentiation parallels expression of negative regulators of innate immune responses including SOCS3 and IL-10. SOCS3 interacts with JAK/STAT signaling pathways leading to decreased responsiveness of monocytes/macrophages to IFN-γ. Altered responsiveness to IFN-γ combined with the presence of IL-10 may skew differentiation of monocytes towards the scavenger macrophages, which exhibit increased phagocytic activity and are CD163+. The presence of cytolytic dysfunction in SJIA patients that appears to be caused by both genetic and acquired factors may be another contributing factor.

Automatic matches of the figure's words to Homo sapiens gene names (unchecked): ZNF395, IL6, UNC13D, IL1A, CD163, SOCS3, IL1B
